Reactions recorded in HMDB (Homo sapiens)

Prunus inhibitor b = 6-{[5-(3,4-dihydroxyphenyl)-6,9,17,21-tetrahydroxy-13-(4-hydroxyphenyl)-4,12,14-trioxapentacyclo[11.7.1.0²,¹¹.0³,⁸.0¹⁵,²⁰]henicosa-2(11),3(8),9,15,17,19-hexaen-19-yl]oxy}-3,4,5-trihydroxyoxane-2-carboxylic acid
5-(4-hydroxyphenyl)-13-phenyl-4,12,14-trioxapentacyclo[11.7.1.0²,¹¹.0³,⁸.0¹⁵,²⁰]henicosa-2(11),3(8),9,15,17,19-hexaene-6,9,17,19,21-pentol = 3,4,5-trihydroxy-6-{[6,17,19,21-tetrahydroxy-5-(4-hydroxyphenyl)-13-phenyl-4,12,14-trioxapentacyclo[11.7.1.0²,¹¹.0³,⁸.0¹⁵,²⁰]henicosa-2(11),3(8),9,15,17,19-hexaen-9-yl]oxy}oxane-2-carboxylic acid
5-(4-hydroxyphenyl)-13-phenyl-4,12,14-trioxapentacyclo[11.7.1.0²,¹¹.0³,⁸.0¹⁵,²⁰]henicosa-2(11),3(8),9,15,17,19-hexaene-6,9,17,19,21-pentol = 3,4,5-trihydroxy-6-{[6,9,19,21-tetrahydroxy-5-(4-hydroxyphenyl)-13-phenyl-4,12,14-trioxapentacyclo[11.7.1.0²,¹¹.0³,⁸.0¹⁵,²⁰]henicosa-2(11),3(8),9,15,17,19-hexaen-17-yl]oxy}oxane-2-carboxylic acid
5-(4-hydroxyphenyl)-13-phenyl-4,12,14-trioxapentacyclo[11.7.1.0²,¹¹.0³,⁸.0¹⁵,²⁰]henicosa-2(11),3(8),9,15,17,19-hexaene-6,9,17,19,21-pentol = 3,4,5-trihydroxy-6-{[6,9,17,21-tetrahydroxy-5-(4-hydroxyphenyl)-13-phenyl-4,12,14-trioxapentacyclo[11.7.1.0²,¹¹.0³,⁸.0¹⁵,²⁰]henicosa-2(11),3(8),9,15,17,19-hexaen-19-yl]oxy}oxane-2-carboxylic acid
5-(4-hydroxyphenyl)-13-phenyl-4,12,14-trioxapentacyclo[11.7.1.0²,¹¹.0³,⁸.0¹⁵,²⁰]henicosa-2(11),3(8),9,15,17,19-hexaene-6,9,17,19,21-pentol = 3,4,5-trihydroxy-6-(4-{6,9,17,19,21-pentahydroxy-13-phenyl-4,12,14-trioxapentacyclo[11.7.1.0²,¹¹.0³,⁸.0¹⁵,²⁰]henicosa-2(11),3(8),9,15,17,19-hexaen-5-yl}phenoxy)oxane-2-carboxylic acid
5-(4-hydroxyphenyl)-13-phenyl-4,12,14-trioxapentacyclo[11.7.1.0²,¹¹.0³,⁸.0¹⁵,²⁰]henicosa-2(11),3(8),9,15,17,19-hexaene-6,9,17,19,21-pentol = (4-{6,9,17,19,21-pentahydroxy-13-phenyl-4,12,14-trioxapentacyclo[11.7.1.0²,¹¹.0³,⁸.0¹⁵,²⁰]henicosa-2(11),3(8),9,15,17,19-hexaen-5-yl}phenyl)oxidanesulfonic acid
5-(4-hydroxyphenyl)-13-phenyl-4,12,14-trioxapentacyclo[11.7.1.0²,¹¹.0³,⁸.0¹⁵,²⁰]henicosa-2(11),3(8),9,15,17,19-hexaene-6,9,17,19,21-pentol = [6,9,17,19-tetrahydroxy-5-(4-hydroxyphenyl)-13-phenyl-4,12,14-trioxapentacyclo[11.7.1.0²,¹¹.0³,⁸.0¹⁵,²⁰]henicosa-2(11),3(8),9,15,17,19-hexaen-21-yl]oxidanesulfonic acid
5-(4-hydroxyphenyl)-13-phenyl-4,12,14-trioxapentacyclo[11.7.1.0²,¹¹.0³,⁸.0¹⁵,²⁰]henicosa-2(11),3(8),9,15,17,19-hexaene-6,9,17,19,21-pentol = [9,17,19,21-tetrahydroxy-5-(4-hydroxyphenyl)-13-phenyl-4,12,14-trioxapentacyclo[11.7.1.0²,¹¹.0³,⁸.0¹⁵,²⁰]henicosa-2(11),3(8),9,15,17,19-hexaen-6-yl]oxidanesulfonic acid
13-(4-hydroxyphenyl)-5-phenyl-4,12,14-trioxapentacyclo[11.7.1.0²,¹¹.0³,⁸.0¹⁵,²⁰]henicosa-2(11),3(8),9,15,17,19-hexaene-6,9,17,19,21-pentol = 3,4,5-trihydroxy-6-{[6,17,19,21-tetrahydroxy-13-(4-hydroxyphenyl)-5-phenyl-4,12,14-trioxapentacyclo[11.7.1.0²,¹¹.0³,⁸.0¹⁵,²⁰]henicosa-2(11),3(8),9,15,17,19-hexaen-9-yl]oxy}oxane-2-carboxylic acid
13-(4-hydroxyphenyl)-5-phenyl-4,12,14-trioxapentacyclo[11.7.1.0²,¹¹.0³,⁸.0¹⁵,²⁰]henicosa-2(11),3(8),9,15,17,19-hexaene-6,9,17,19,21-pentol = 3,4,5-trihydroxy-6-(4-{6,9,17,19,21-pentahydroxy-5-phenyl-4,12,14-trioxapentacyclo[11.7.1.0²,¹¹.0³,⁸.0¹⁵,²⁰]henicosa-2(11),3(8),9,15,17,19-hexaen-13-yl}phenoxy)oxane-2-carboxylic acid
13-(4-hydroxyphenyl)-5-phenyl-4,12,14-trioxapentacyclo[11.7.1.0²,¹¹.0³,⁸.0¹⁵,²⁰]henicosa-2(11),3(8),9,15,17,19-hexaene-6,9,17,19,21-pentol = 3,4,5-trihydroxy-6-{[6,9,19,21-tetrahydroxy-13-(4-hydroxyphenyl)-5-phenyl-4,12,14-trioxapentacyclo[11.7.1.0²,¹¹.0³,⁸.0¹⁵,²⁰]henicosa-2(11),3(8),9,15,17,19-hexaen-17-yl]oxy}oxane-2-carboxylic acid
13-(4-hydroxyphenyl)-5-phenyl-4,12,14-trioxapentacyclo[11.7.1.0²,¹¹.0³,⁸.0¹⁵,²⁰]henicosa-2(11),3(8),9,15,17,19-hexaene-6,9,17,19,21-pentol = 3,4,5-trihydroxy-6-{[6,9,17,21-tetrahydroxy-13-(4-hydroxyphenyl)-5-phenyl-4,12,14-trioxapentacyclo[11.7.1.0²,¹¹.0³,⁸.0¹⁵,²⁰]henicosa-2(11),3(8),9,15,17,19-hexaen-19-yl]oxy}oxane-2-carboxylic acid
13-(4-hydroxyphenyl)-5-phenyl-4,12,14-trioxapentacyclo[11.7.1.0²,¹¹.0³,⁸.0¹⁵,²⁰]henicosa-2(11),3(8),9,15,17,19-hexaene-6,9,17,19,21-pentol = (4-{6,9,17,19,21-pentahydroxy-5-phenyl-4,12,14-trioxapentacyclo[11.7.1.0²,¹¹.0³,⁸.0¹⁵,²⁰]henicosa-2(11),3(8),9,15,17,19-hexaen-13-yl}phenyl)oxidanesulfonic acid
13-(4-hydroxyphenyl)-5-phenyl-4,12,14-trioxapentacyclo[11.7.1.0²,¹¹.0³,⁸.0¹⁵,²⁰]henicosa-2(11),3(8),9,15,17,19-hexaene-6,9,17,19,21-pentol = [6,9,17,19-tetrahydroxy-13-(4-hydroxyphenyl)-5-phenyl-4,12,14-trioxapentacyclo[11.7.1.0²,¹¹.0³,⁸.0¹⁵,²⁰]henicosa-2(11),3(8),9,15,17,19-hexaen-21-yl]oxidanesulfonic acid
13-(4-hydroxyphenyl)-5-phenyl-4,12,14-trioxapentacyclo[11.7.1.0²,¹¹.0³,⁸.0¹⁵,²⁰]henicosa-2(11),3(8),9,15,17,19-hexaene-6,9,17,19,21-pentol = [9,17,19,21-tetrahydroxy-13-(4-hydroxyphenyl)-5-phenyl-4,12,14-trioxapentacyclo[11.7.1.0²,¹¹.0³,⁸.0¹⁵,²⁰]henicosa-2(11),3(8),9,15,17,19-hexaen-6-yl]oxidanesulfonic acid
5,13-diphenyl-4,12,14-trioxapentacyclo[11.7.1.0²,¹¹.0³,⁸.0¹⁵,²⁰]henicosa-2(11),3(8),9,15,17,19-hexaene-6,9,17,19,21-pentol = 3,4,5-trihydroxy-6-({6,17,19,21-tetrahydroxy-5,13-diphenyl-4,12,14-trioxapentacyclo[11.7.1.0²,¹¹.0³,⁸.0¹⁵,²⁰]henicosa-2(11),3(8),9,15,17,19-hexaen-9-yl}oxy)oxane-2-carboxylic acid
5,13-diphenyl-4,12,14-trioxapentacyclo[11.7.1.0²,¹¹.0³,⁸.0¹⁵,²⁰]henicosa-2(11),3(8),9,15,17,19-hexaene-6,9,17,19,21-pentol = 3,4,5-trihydroxy-6-({6,9,19,21-tetrahydroxy-5,13-diphenyl-4,12,14-trioxapentacyclo[11.7.1.0²,¹¹.0³,⁸.0¹⁵,²⁰]henicosa-2(11),3(8),9,15,17,19-hexaen-17-yl}oxy)oxane-2-carboxylic acid
5,13-diphenyl-4,12,14-trioxapentacyclo[11.7.1.0²,¹¹.0³,⁸.0¹⁵,²⁰]henicosa-2(11),3(8),9,15,17,19-hexaene-6,9,17,19,21-pentol = 3,4,5-trihydroxy-6-({6,9,17,21-tetrahydroxy-5,13-diphenyl-4,12,14-trioxapentacyclo[11.7.1.0²,¹¹.0³,⁸.0¹⁵,²⁰]henicosa-2(11),3(8),9,15,17,19-hexaen-19-yl}oxy)oxane-2-carboxylic acid
5,13-diphenyl-4,12,14-trioxapentacyclo[11.7.1.0²,¹¹.0³,⁸.0¹⁵,²⁰]henicosa-2(11),3(8),9,15,17,19-hexaene-6,9,17,19,21-pentol = {6,9,17,19-tetrahydroxy-5,13-diphenyl-4,12,14-trioxapentacyclo[11.7.1.0²,¹¹.0³,⁸.0¹⁵,²⁰]henicosa-2(11),3(8),9,15,17,19-hexaen-21-yl}oxidanesulfonic acid
5,13-diphenyl-4,12,14-trioxapentacyclo[11.7.1.0²,¹¹.0³,⁸.0¹⁵,²⁰]henicosa-2(11),3(8),9,15,17,19-hexaene-6,9,17,19,21-pentol = {9,17,19,21-tetrahydroxy-5,13-diphenyl-4,12,14-trioxapentacyclo[11.7.1.0²,¹¹.0³,⁸.0¹⁵,²⁰]henicosa-2(11),3(8),9,15,17,19-hexaen-6-yl}oxidanesulfonic acid
5-(4-hydroxyphenyl)-13-phenyl-4,12,14-trioxapentacyclo[11.7.1.0²,¹¹.0³,⁸.0¹⁵,²⁰]henicosa-2(11),3(8),9,15(20),16,18-hexaene-6,9,17,18,19,21-hexol = 3,4,5-trihydroxy-6-{[6,9,17,19,21-pentahydroxy-5-(4-hydroxyphenyl)-13-phenyl-4,12,14-trioxapentacyclo[11.7.1.0²,¹¹.0³,⁸.0¹⁵,²⁰]henicosa-2(11),3(8),9,15(20),16,18-hexaen-18-yl]oxy}oxane-2-carboxylic acid
5-(4-hydroxyphenyl)-13-phenyl-4,12,14-trioxapentacyclo[11.7.1.0²,¹¹.0³,⁸.0¹⁵,²⁰]henicosa-2(11),3(8),9,15(20),16,18-hexaene-6,9,17,18,19,21-hexol = 3,4,5-trihydroxy-6-{[6,17,18,19,21-pentahydroxy-5-(4-hydroxyphenyl)-13-phenyl-4,12,14-trioxapentacyclo[11.7.1.0²,¹¹.0³,⁸.0¹⁵,²⁰]henicosa-2(11),3(8),9,15(20),16,18-hexaen-9-yl]oxy}oxane-2-carboxylic acid
5-(4-hydroxyphenyl)-13-phenyl-4,12,14-trioxapentacyclo[11.7.1.0²,¹¹.0³,⁸.0¹⁵,²⁰]henicosa-2(11),3(8),9,15(20),16,18-hexaene-6,9,17,18,19,21-hexol = 3,4,5-trihydroxy-6-{[6,9,18,19,21-pentahydroxy-5-(4-hydroxyphenyl)-13-phenyl-4,12,14-trioxapentacyclo[11.7.1.0²,¹¹.0³,⁸.0¹⁵,²⁰]henicosa-2(11),3(8),9,15,17,19-hexaen-17-yl]oxy}oxane-2-carboxylic acid
5-(4-hydroxyphenyl)-13-phenyl-4,12,14-trioxapentacyclo[11.7.1.0²,¹¹.0³,⁸.0¹⁵,²⁰]henicosa-2(11),3(8),9,15(20),16,18-hexaene-6,9,17,18,19,21-hexol = 3,4,5-trihydroxy-6-{[6,9,17,18,21-pentahydroxy-5-(4-hydroxyphenyl)-13-phenyl-4,12,14-trioxapentacyclo[11.7.1.0²,¹¹.0³,⁸.0¹⁵,²⁰]henicosa-2(11),3(8),9,15(20),16,18-hexaen-19-yl]oxy}oxane-2-carboxylic acid
5-(4-hydroxyphenyl)-13-phenyl-4,12,14-trioxapentacyclo[11.7.1.0²,¹¹.0³,⁸.0¹⁵,²⁰]henicosa-2(11),3(8),9,15(20),16,18-hexaene-6,9,17,18,19,21-hexol = 6-(4-{6,9,17,18,19,21-hexahydroxy-13-phenyl-4,12,14-trioxapentacyclo[11.7.1.0²,¹¹.0³,⁸.0¹⁵,²⁰]henicosa-2(11),3(8),9,15(20),16,18-hexaen-5-yl}phenoxy)-3,4,5-trihydroxyoxane-2-carboxylic acid
5-(4-hydroxyphenyl)-13-phenyl-4,12,14-trioxapentacyclo[11.7.1.0²,¹¹.0³,⁸.0¹⁵,²⁰]henicosa-2(11),3(8),9,15(20),16,18-hexaene-6,9,17,18,19,21-hexol = (4-{6,9,17,18,19,21-hexahydroxy-13-phenyl-4,12,14-trioxapentacyclo[11.7.1.0²,¹¹.0³,⁸.0¹⁵,²⁰]henicosa-2(11),3(8),9,15(20),16,18-hexaen-5-yl}phenyl)oxidanesulfonic acid
5-(4-hydroxyphenyl)-13-phenyl-4,12,14-trioxapentacyclo[11.7.1.0²,¹¹.0³,⁸.0¹⁵,²⁰]henicosa-2(11),3(8),9,15(20),16,18-hexaene-6,9,17,18,19,21-hexol = [6,9,17,18,19-pentahydroxy-5-(4-hydroxyphenyl)-13-phenyl-4,12,14-trioxapentacyclo[11.7.1.0²,¹¹.0³,⁸.0¹⁵,²⁰]henicosa-2(11),3(8),9,15(20),16,18-hexaen-21-yl]oxidanesulfonic acid
5-(4-hydroxyphenyl)-13-phenyl-4,12,14-trioxapentacyclo[11.7.1.0²,¹¹.0³,⁸.0¹⁵,²⁰]henicosa-2(11),3(8),9,15(20),16,18-hexaene-6,9,17,18,19,21-hexol = [9,17,18,19,21-pentahydroxy-5-(4-hydroxyphenyl)-13-phenyl-4,12,14-trioxapentacyclo[11.7.1.0²,¹¹.0³,⁸.0¹⁵,²⁰]henicosa-2(11),3(8),9,15(20),16,18-hexaen-6-yl]oxidanesulfonic acid
13-(4-hydroxyphenyl)-5-phenyl-4,12,14-trioxapentacyclo[11.7.1.0²,¹¹.0³,⁸.0¹⁵,²⁰]henicosa-2(11),3(8),9,15(20),16,18-hexaene-6,9,17,18,19,21-hexol = 3,4,5-trihydroxy-6-{[6,9,17,19,21-pentahydroxy-13-(4-hydroxyphenyl)-5-phenyl-4,12,14-trioxapentacyclo[11.7.1.0²,¹¹.0³,⁸.0¹⁵,²⁰]henicosa-2(11),3(8),9,15(20),16,18-hexaen-18-yl]oxy}oxane-2-carboxylic acid
13-(4-hydroxyphenyl)-5-phenyl-4,12,14-trioxapentacyclo[11.7.1.0²,¹¹.0³,⁸.0¹⁵,²⁰]henicosa-2(11),3(8),9,15(20),16,18-hexaene-6,9,17,18,19,21-hexol = 3,4,5-trihydroxy-6-{[6,17,18,19,21-pentahydroxy-13-(4-hydroxyphenyl)-5-phenyl-4,12,14-trioxapentacyclo[11.7.1.0²,¹¹.0³,⁸.0¹⁵,²⁰]henicosa-2(11),3(8),9,15(20),16,18-hexaen-9-yl]oxy}oxane-2-carboxylic acid
13-(4-hydroxyphenyl)-5-phenyl-4,12,14-trioxapentacyclo[11.7.1.0²,¹¹.0³,⁸.0¹⁵,²⁰]henicosa-2(11),3(8),9,15(20),16,18-hexaene-6,9,17,18,19,21-hexol = 6-(4-{6,9,17,18,19,21-hexahydroxy-5-phenyl-4,12,14-trioxapentacyclo[11.7.1.0²,¹¹.0³,⁸.0¹⁵,²⁰]henicosa-2(11),3(8),9,15(20),16,18-hexaen-13-yl}phenoxy)-3,4,5-trihydroxyoxane-2-carboxylic acid
13-(4-hydroxyphenyl)-5-phenyl-4,12,14-trioxapentacyclo[11.7.1.0²,¹¹.0³,⁸.0¹⁵,²⁰]henicosa-2(11),3(8),9,15(20),16,18-hexaene-6,9,17,18,19,21-hexol = 3,4,5-trihydroxy-6-{[6,9,18,19,21-pentahydroxy-13-(4-hydroxyphenyl)-5-phenyl-4,12,14-trioxapentacyclo[11.7.1.0²,¹¹.0³,⁸.0¹⁵,²⁰]henicosa-2(11),3(8),9,15,17,19-hexaen-17-yl]oxy}oxane-2-carboxylic acid
13-(4-hydroxyphenyl)-5-phenyl-4,12,14-trioxapentacyclo[11.7.1.0²,¹¹.0³,⁸.0¹⁵,²⁰]henicosa-2(11),3(8),9,15(20),16,18-hexaene-6,9,17,18,19,21-hexol = 3,4,5-trihydroxy-6-{[6,9,17,18,21-pentahydroxy-13-(4-hydroxyphenyl)-5-phenyl-4,12,14-trioxapentacyclo[11.7.1.0²,¹¹.0³,⁸.0¹⁵,²⁰]henicosa-2(11),3(8),9,15(20),16,18-hexaen-19-yl]oxy}oxane-2-carboxylic acid
13-(4-hydroxyphenyl)-5-phenyl-4,12,14-trioxapentacyclo[11.7.1.0²,¹¹.0³,⁸.0¹⁵,²⁰]henicosa-2(11),3(8),9,15(20),16,18-hexaene-6,9,17,18,19,21-hexol = (4-{6,9,17,18,19,21-hexahydroxy-5-phenyl-4,12,14-trioxapentacyclo[11.7.1.0²,¹¹.0³,⁸.0¹⁵,²⁰]henicosa-2(11),3(8),9,15(20),16,18-hexaen-13-yl}phenyl)oxidanesulfonic acid
13-(4-hydroxyphenyl)-5-phenyl-4,12,14-trioxapentacyclo[11.7.1.0²,¹¹.0³,⁸.0¹⁵,²⁰]henicosa-2(11),3(8),9,15(20),16,18-hexaene-6,9,17,18,19,21-hexol = [6,9,17,18,19-pentahydroxy-13-(4-hydroxyphenyl)-5-phenyl-4,12,14-trioxapentacyclo[11.7.1.0²,¹¹.0³,⁸.0¹⁵,²⁰]henicosa-2(11),3(8),9,15(20),16,18-hexaen-21-yl]oxidanesulfonic acid
13-(4-hydroxyphenyl)-5-phenyl-4,12,14-trioxapentacyclo[11.7.1.0²,¹¹.0³,⁸.0¹⁵,²⁰]henicosa-2(11),3(8),9,15(20),16,18-hexaene-6,9,17,18,19,21-hexol = [9,17,18,19,21-pentahydroxy-13-(4-hydroxyphenyl)-5-phenyl-4,12,14-trioxapentacyclo[11.7.1.0²,¹¹.0³,⁸.0¹⁵,²⁰]henicosa-2(11),3(8),9,15(20),16,18-hexaen-6-yl]oxidanesulfonic acid
5,13-diphenyl-4,12,14-trioxapentacyclo[11.7.1.0²,¹¹.0³,⁸.0¹⁵,²⁰]henicosa-2(11),3(8),9,15(20),16,18-hexaene-6,9,17,18,19,21-hexol = 3,4,5-trihydroxy-6-({6,9,17,19,21-pentahydroxy-5,13-diphenyl-4,12,14-trioxapentacyclo[11.7.1.0²,¹¹.0³,⁸.0¹⁵,²⁰]henicosa-2(11),3(8),9,15(20),16,18-hexaen-18-yl}oxy)oxane-2-carboxylic acid
5,13-diphenyl-4,12,14-trioxapentacyclo[11.7.1.0²,¹¹.0³,⁸.0¹⁵,²⁰]henicosa-2(11),3(8),9,15(20),16,18-hexaene-6,9,17,18,19,21-hexol = 3,4,5-trihydroxy-6-({6,17,18,19,21-pentahydroxy-5,13-diphenyl-4,12,14-trioxapentacyclo[11.7.1.0²,¹¹.0³,⁸.0¹⁵,²⁰]henicosa-2(11),3(8),9,15(20),16,18-hexaen-9-yl}oxy)oxane-2-carboxylic acid
5,13-diphenyl-4,12,14-trioxapentacyclo[11.7.1.0²,¹¹.0³,⁸.0¹⁵,²⁰]henicosa-2(11),3(8),9,15(20),16,18-hexaene-6,9,17,18,19,21-hexol = 3,4,5-trihydroxy-6-({6,9,18,19,21-pentahydroxy-5,13-diphenyl-4,12,14-trioxapentacyclo[11.7.1.0²,¹¹.0³,⁸.0¹⁵,²⁰]henicosa-2(11),3(8),9,15,17,19-hexaen-17-yl}oxy)oxane-2-carboxylic acid
5,13-diphenyl-4,12,14-trioxapentacyclo[11.7.1.0²,¹¹.0³,⁸.0¹⁵,²⁰]henicosa-2(11),3(8),9,15(20),16,18-hexaene-6,9,17,18,19,21-hexol = 3,4,5-trihydroxy-6-({6,9,17,18,21-pentahydroxy-5,13-diphenyl-4,12,14-trioxapentacyclo[11.7.1.0²,¹¹.0³,⁸.0¹⁵,²⁰]henicosa-2(11),3(8),9,15(20),16,18-hexaen-19-yl}oxy)oxane-2-carboxylic acid
5,13-diphenyl-4,12,14-trioxapentacyclo[11.7.1.0²,¹¹.0³,⁸.0¹⁵,²⁰]henicosa-2(11),3(8),9,15(20),16,18-hexaene-6,9,17,18,19,21-hexol = {6,9,17,18,19-pentahydroxy-5,13-diphenyl-4,12,14-trioxapentacyclo[11.7.1.0²,¹¹.0³,⁸.0¹⁵,²⁰]henicosa-2(11),3(8),9,15(20),16,18-hexaen-21-yl}oxidanesulfonic acid
5,13-diphenyl-4,12,14-trioxapentacyclo[11.7.1.0²,¹¹.0³,⁸.0¹⁵,²⁰]henicosa-2(11),3(8),9,15(20),16,18-hexaene-6,9,17,18,19,21-hexol = {9,17,18,19,21-pentahydroxy-5,13-diphenyl-4,12,14-trioxapentacyclo[11.7.1.0²,¹¹.0³,⁸.0¹⁵,²⁰]henicosa-2(11),3(8),9,15(20),16,18-hexaen-6-yl}oxidanesulfonic acid
13-(3-hydroxyphenyl)-5-(4-hydroxyphenyl)-4,12,14-trioxapentacyclo[11.7.1.0²,¹¹.0³,⁸.0¹⁵,²⁰]henicosa-2(11),3(8),9,15,17,19-hexaene-6,9,17,19,21-pentol = 3,4,5-trihydroxy-6-{3-[6,9,17,19,21-pentahydroxy-5-(4-hydroxyphenyl)-4,12,14-trioxapentacyclo[11.7.1.0²,¹¹.0³,⁸.0¹⁵,²⁰]henicosa-2(11),3(8),9,15,17,19-hexaen-13-yl]phenoxy}oxane-2-carboxylic acid
13-(3-hydroxyphenyl)-5-(4-hydroxyphenyl)-4,12,14-trioxapentacyclo[11.7.1.0²,¹¹.0³,⁸.0¹⁵,²⁰]henicosa-2(11),3(8),9,15,17,19-hexaene-6,9,17,19,21-pentol = 3,4,5-trihydroxy-6-{[6,17,19,21-tetrahydroxy-13-(3-hydroxyphenyl)-5-(4-hydroxyphenyl)-4,12,14-trioxapentacyclo[11.7.1.0²,¹¹.0³,⁸.0¹⁵,²⁰]henicosa-2(11),3(8),9,15,17,19-hexaen-9-yl]oxy}oxane-2-carboxylic acid
13-(3-hydroxyphenyl)-5-(4-hydroxyphenyl)-4,12,14-trioxapentacyclo[11.7.1.0²,¹¹.0³,⁸.0¹⁵,²⁰]henicosa-2(11),3(8),9,15,17,19-hexaene-6,9,17,19,21-pentol = 3,4,5-trihydroxy-6-{[6,9,19,21-tetrahydroxy-13-(3-hydroxyphenyl)-5-(4-hydroxyphenyl)-4,12,14-trioxapentacyclo[11.7.1.0²,¹¹.0³,⁸.0¹⁵,²⁰]henicosa-2(11),3(8),9,15,17,19-hexaen-17-yl]oxy}oxane-2-carboxylic acid
13-(3-hydroxyphenyl)-5-(4-hydroxyphenyl)-4,12,14-trioxapentacyclo[11.7.1.0²,¹¹.0³,⁸.0¹⁵,²⁰]henicosa-2(11),3(8),9,15,17,19-hexaene-6,9,17,19,21-pentol = 3,4,5-trihydroxy-6-{[6,9,17,21-tetrahydroxy-13-(3-hydroxyphenyl)-5-(4-hydroxyphenyl)-4,12,14-trioxapentacyclo[11.7.1.0²,¹¹.0³,⁸.0¹⁵,²⁰]henicosa-2(11),3(8),9,15,17,19-hexaen-19-yl]oxy}oxane-2-carboxylic acid
13-(3-hydroxyphenyl)-5-(4-hydroxyphenyl)-4,12,14-trioxapentacyclo[11.7.1.0²,¹¹.0³,⁸.0¹⁵,²⁰]henicosa-2(11),3(8),9,15,17,19-hexaene-6,9,17,19,21-pentol = 3,4,5-trihydroxy-6-{4-[6,9,17,19,21-pentahydroxy-13-(3-hydroxyphenyl)-4,12,14-trioxapentacyclo[11.7.1.0²,¹¹.0³,⁸.0¹⁵,²⁰]henicosa-2(11),3(8),9,15,17,19-hexaen-5-yl]phenoxy}oxane-2-carboxylic acid
13-(3-hydroxyphenyl)-5-(4-hydroxyphenyl)-4,12,14-trioxapentacyclo[11.7.1.0²,¹¹.0³,⁸.0¹⁵,²⁰]henicosa-2(11),3(8),9,15,17,19-hexaene-6,9,17,19,21-pentol = {3-[6,9,17,19,21-pentahydroxy-5-(4-hydroxyphenyl)-4,12,14-trioxapentacyclo[11.7.1.0²,¹¹.0³,⁸.0¹⁵,²⁰]henicosa-2(11),3(8),9,15,17,19-hexaen-13-yl]phenyl}oxidanesulfonic acid
13-(3-hydroxyphenyl)-5-(4-hydroxyphenyl)-4,12,14-trioxapentacyclo[11.7.1.0²,¹¹.0³,⁸.0¹⁵,²⁰]henicosa-2(11),3(8),9,15,17,19-hexaene-6,9,17,19,21-pentol = [6,9,17,19-tetrahydroxy-13-(3-hydroxyphenyl)-5-(4-hydroxyphenyl)-4,12,14-trioxapentacyclo[11.7.1.0²,¹¹.0³,⁸.0¹⁵,²⁰]henicosa-2(11),3(8),9,15,17,19-hexaen-21-yl]oxidanesulfonic acid
13-(3-hydroxyphenyl)-5-(4-hydroxyphenyl)-4,12,14-trioxapentacyclo[11.7.1.0²,¹¹.0³,⁸.0¹⁵,²⁰]henicosa-2(11),3(8),9,15,17,19-hexaene-6,9,17,19,21-pentol = [9,17,19,21-tetrahydroxy-13-(3-hydroxyphenyl)-5-(4-hydroxyphenyl)-4,12,14-trioxapentacyclo[11.7.1.0²,¹¹.0³,⁸.0¹⁵,²⁰]henicosa-2(11),3(8),9,15,17,19-hexaen-6-yl]oxidanesulfonic acid
13-(3,4-dihydroxyphenyl)-5-phenyl-4,12,14-trioxapentacyclo[11.7.1.0²,¹¹.0³,⁸.0¹⁵,²⁰]henicosa-2(11),3(8),9,15,17,19-hexaene-6,9,17,19,21-pentol = 3,4,5-trihydroxy-6-(2-hydroxy-5-{6,9,17,19,21-pentahydroxy-5-phenyl-4,12,14-trioxapentacyclo[11.7.1.0²,¹¹.0³,⁸.0¹⁵,²⁰]henicosa-2(11),3(8),9,15,17,19-hexaen-13-yl}phenoxy)oxane-2-carboxylic acid
13-(3,4-dihydroxyphenyl)-5-phenyl-4,12,14-trioxapentacyclo[11.7.1.0²,¹¹.0³,⁸.0¹⁵,²⁰]henicosa-2(11),3(8),9,15,17,19-hexaene-6,9,17,19,21-pentol = 6-{[13-(3,4-dihydroxyphenyl)-6,17,19,21-tetrahydroxy-5-phenyl-4,12,14-trioxapentacyclo[11.7.1.0²,¹¹.0³,⁸.0¹⁵,²⁰]henicosa-2(11),3(8),9,15,17,19-hexaen-9-yl]oxy}-3,4,5-trihydroxyoxane-2-carboxylic acid
13-(3,4-dihydroxyphenyl)-5-phenyl-4,12,14-trioxapentacyclo[11.7.1.0²,¹¹.0³,⁸.0¹⁵,²⁰]henicosa-2(11),3(8),9,15,17,19-hexaene-6,9,17,19,21-pentol = 3,4,5-trihydroxy-6-(2-hydroxy-4-{6,9,17,19,21-pentahydroxy-5-phenyl-4,12,14-trioxapentacyclo[11.7.1.0²,¹¹.0³,⁸.0¹⁵,²⁰]henicosa-2(11),3(8),9,15,17,19-hexaen-13-yl}phenoxy)oxane-2-carboxylic acid
13-(3,4-dihydroxyphenyl)-5-phenyl-4,12,14-trioxapentacyclo[11.7.1.0²,¹¹.0³,⁸.0¹⁵,²⁰]henicosa-2(11),3(8),9,15,17,19-hexaene-6,9,17,19,21-pentol = 6-{[13-(3,4-dihydroxyphenyl)-6,9,19,21-tetrahydroxy-5-phenyl-4,12,14-trioxapentacyclo[11.7.1.0²,¹¹.0³,⁸.0¹⁵,²⁰]henicosa-2(11),3(8),9,15,17,19-hexaen-17-yl]oxy}-3,4,5-trihydroxyoxane-2-carboxylic acid
13-(3,4-dihydroxyphenyl)-5-phenyl-4,12,14-trioxapentacyclo[11.7.1.0²,¹¹.0³,⁸.0¹⁵,²⁰]henicosa-2(11),3(8),9,15,17,19-hexaene-6,9,17,19,21-pentol = 6-{[13-(3,4-dihydroxyphenyl)-6,9,17,21-tetrahydroxy-5-phenyl-4,12,14-trioxapentacyclo[11.7.1.0²,¹¹.0³,⁸.0¹⁵,²⁰]henicosa-2(11),3(8),9,15,17,19-hexaen-19-yl]oxy}-3,4,5-trihydroxyoxane-2-carboxylic acid
13-(3,4-dihydroxyphenyl)-5-phenyl-4,12,14-trioxapentacyclo[11.7.1.0²,¹¹.0³,⁸.0¹⁵,²⁰]henicosa-2(11),3(8),9,15,17,19-hexaene-6,9,17,19,21-pentol = (2-hydroxy-5-{6,9,17,19,21-pentahydroxy-5-phenyl-4,12,14-trioxapentacyclo[11.7.1.0²,¹¹.0³,⁸.0¹⁵,²⁰]henicosa-2(11),3(8),9,15,17,19-hexaen-13-yl}phenyl)oxidanesulfonic acid
13-(3,4-dihydroxyphenyl)-5-phenyl-4,12,14-trioxapentacyclo[11.7.1.0²,¹¹.0³,⁸.0¹⁵,²⁰]henicosa-2(11),3(8),9,15,17,19-hexaene-6,9,17,19,21-pentol = [13-(3,4-dihydroxyphenyl)-6,9,17,19-tetrahydroxy-5-phenyl-4,12,14-trioxapentacyclo[11.7.1.0²,¹¹.0³,⁸.0¹⁵,²⁰]henicosa-2(11),3(8),9,15,17,19-hexaen-21-yl]oxidanesulfonic acid
13-(3,4-dihydroxyphenyl)-5-phenyl-4,12,14-trioxapentacyclo[11.7.1.0²,¹¹.0³,⁸.0¹⁵,²⁰]henicosa-2(11),3(8),9,15,17,19-hexaene-6,9,17,19,21-pentol = [13-(3,4-dihydroxyphenyl)-9,17,19,21-tetrahydroxy-5-phenyl-4,12,14-trioxapentacyclo[11.7.1.0²,¹¹.0³,⁸.0¹⁵,²⁰]henicosa-2(11),3(8),9,15,17,19-hexaen-6-yl]oxidanesulfonic acid
13-(3,4-dihydroxyphenyl)-5-phenyl-4,12,14-trioxapentacyclo[11.7.1.0²,¹¹.0³,⁸.0¹⁵,²⁰]henicosa-2(11),3(8),9,15,17,19-hexaene-6,9,17,19,21-pentol = 13-(4-hydroxy-3-methoxyphenyl)-5-phenyl-4,12,14-trioxapentacyclo[11.7.1.0²,¹¹.0³,⁸.0¹⁵,²⁰]henicosa-2(11),3(8),9,15,17,19-hexaene-6,9,17,19,21-pentol
13-(3-hydroxyphenyl)-5-phenyl-4,12,14-trioxapentacyclo[11.7.1.0²,¹¹.0³,⁸.0¹⁵,²⁰]henicosa-2(11),3(8),9,15,17,19-hexaene-6,9,17,19,21-pentol = 3,4,5-trihydroxy-6-(3-{6,9,17,19,21-pentahydroxy-5-phenyl-4,12,14-trioxapentacyclo[11.7.1.0²,¹¹.0³,⁸.0¹⁵,²⁰]henicosa-2(11),3(8),9,15,17,19-hexaen-13-yl}phenoxy)oxane-2-carboxylic acid